CDP-diacylglycerol biosynthesis in Shewanella baltica (strain OS223)

Class: Phospholipid metabolism

Sub-pathway: CDP-diacylglycerol from sn-glycerol 3-phosphate
Step 1 of 3: Glycerol-3-phosphate acyltransferase, gene plsB (Sbal223_4109), UniProt B8ECL8, EC 2.3.1.15
  sn-glycerol 3-phosphate + an acyl-CoA = a 1-acyl-sn-glycero-3-phosphate + CoA [RHEA:15325]
  Location: Cell inner membrane; Peripheral membrane protein; Cytoplasmic side
  Evidence for the pathway: by sequence model
